Noncoding RNAs in DNA Repair and Genome Integrity
Noncoding RNAs in DNA Repair and Genome Integrity. Guohui Wan, et al. Antioxid Redox Signal. 2014 Feb 1;20(4):655-677. PMC3901350, FIG. 2.

miRNAs in the reactive oxygen species (ROS) signaling pathway. ROS are constantly produced as superoxides, originating as by-products of cellular metabolism, or by oxygenases from specific signaling pathways. On oxidative stress, the nulcear factor-erythroid 2-related factor 2 (Nrf2)-mediated antioxidant response is activated to maintain intracellular redox homeostasis and limit oxidative damage. miR-200a and miR-141 form the Nrf2 positive feedback loop by targeting Kelch-like ECH-associated protein 1 (Keap1), a negative regulator of Nrf2. Other miRNAs target the central regulators Nrf2, transforming growth factor (TNF)-α, and the ROS scavengers superoxide dismutatese (SOD), catalase, glutathione peroxidase (GSHPX), and thioredoxin reductase (TXNRD).
